FNDC3A: innate immunity interactions
Curated in InnateDB. Organism: Homo sapiens.

APP physically associates with FNDC3A (physical association). protein array, PMID 21832049